Pathway figure: T10 inhibited NFKB activity via miR155-5p/SHIP1 axis
Paper: Triptolide Inhibits Preformed Fibril-Induced Microglial Activation by Targeting the MicroRNA155-5p/SHIP1 Pathway. Yang Feng, et al. Oxid Med Cell Longev. 2019;2019:6527638. PMC6512043, F8
Possible Homo sapiens genes, matched automatically to the figure's text: TRAF6, IK, IL16, TLR1, TLR2, TLR4

Caption: T10 inhibited NF-κB activity via miR155-5p/SHIP1 axis. PPFs may bind to the TLR1/2 or TLR4; IKKα/β is therefore activated through IRAK1/TRAF6 signaling. IKKα/β, in turn, phosphorylated IκBα, which results in dissociation of the IκBα form NF-κB. Activated NF-κB is then translocated into nuclei where it binds to specific sequences of DNA, resulting in upregulation of TNFα and IL-1β. T10 could inhibit the expression of miR155-5p, which is capable of negatively regulating SHIP1 expression. Overexpressed SHIP1 mediated by T10, in turn, inhibits activation of IKKα/β through PI3K/Akt signaling, finally resulting in inhibition of NF-κB activity and corresponding repression of TNFα and IL-1β.
